Candidate Homo sapiens genes, from OCR of the figure and alias matching: MMP2, MMP9, PTEN
Candidate Mus musculus genes, from OCR of the figure and alias matching: Mmp2, Mmp9, Tsp4, Pten

Caption: TGFβ augments tumourigenesis by inducing angiogenesis. (A) As tumours grow, the concentration of transforming growth factor-β (TGFβ) in the tumour microenvironment increases. TGFβ upregulates genes involved with proliferation and migration in mural cells, which results in endothelial cell migration and leaky vessels. TGFβ binds to TGFβ receptors on endothelial cells to upregulate vascular endothelial growth factor (VEGF) and matrix metalloproteinases (MMPs). Both proteins are secreted into the basal lamina and increase proportionally to TGFβ. VEGF binds to endothelial cells and stimulates proliferation and migration. MMPs breakdown proteins in the basal lamina to remodel the extracellular matrix (ECM) to carve out space for vessel formation. The new vessels grow and become more organized as time passes. (B) TGFβ binds to TGFβ receptors on endothelial cells and upregulate MMP2, MMP9, thrombospondin-4 (TSP-4), microRNA-29s (miR-29a), VEGF, and protein kinase B (AKT). miR-29a blocks the translation of phosphatase and tensin homolog (PTEN), which is a known AKT inhibitor. Since the AKT pathway has been linked to angiogenesis, TGFβ signalling may induce angiogenesis through the AKT pathway.
Paper: Transforming growth factor-β in tumour development. Charles B. Trelford, et al. Front Mol Biosci. 2022;9:991612. PMC9577372, F7
Pathway figure: Transforming growth factorB in tumour development
